# MAPK signaling pathway; NF-kappa B signaling pathway
Organism: Homo sapiens
Source: CPAD, pathway category

Members (14):
- BHLHE41, CCL18, CCL21, CCR4, CCR7, CDKN1A, CXCL12, IL17A, IL5, IL6, MTDH, RERG, RETN, TNC